Protoporphyrin-IX biosynthesis in Rickettsia akari (strain Hartford)

Class: Porphyrin-containing compound metabolism

Sub-pathway: coproporphyrinogen-III from 5-aminolevulinate
Step 2 of 4: Porphobilinogen deaminase, gene hemC (A1C_03825), UniProt A8GNR5, EC 2.5.1.61
  4 porphobilinogen + H2O = hydroxymethylbilane + 4 NH4(+) [RHEA:13185]
  Cofactors: dipyrromethane
  Function: Tetrapolymerization of the monopyrrole PBG into the hydroxymethylbilane pre-uroporphyrinogen in several discrete steps.
  Evidence for the pathway: by sequence model
Step 4 of 4: Uroporphyrinogen decarboxylase, gene hemE (A1C_06880), UniProt A8GQC1, EC 4.1.1.37
  uroporphyrinogen III + 4 H(+) = coproporphyrinogen III + 4 CO2 [RHEA:19865]
  Location: Cytoplasm
  Function: Catalyzes the decarboxylation of four acetate groups of uroporphyrinogen-III to yield coproporphyrinogen-III.
  Evidence for the pathway: by sequence model

Sub-pathway: protoporphyrinogen-IX from coproporphyrinogen-III (O2 route)
Step 1 of 1: Oxygen-dependent coproporphyrinogen-III oxidase, gene hemF (A1C_06860), UniProt A8GQB7, EC 1.3.3.3
  coproporphyrinogen III + O2 + 2 H(+) = protoporphyrinogen IX + 2 CO2 + 2 H2O [RHEA:18257]
  Cofactors: a divalent metal cation
  Location: Cytoplasm
  Evidence for the pathway: by sequence model
